Organism: Homo sapiens
Source: CORUM
Cell line: MOLT-4, ILT-Mat, TF-1, Daudi, HeLa, HEK293T, and HepG2/PDGFR cellscells
Purification: coimmunoprecipitation; far western blotting
Reference: PMID 10899310

Subunits (2):
- JAK2 (Janus kinase 2): Tyrosine-protein kinase JAK2
- STAM2 (signal transducing adaptor molecule 2): Signal transducing adapter molecule 2

Complex: JAK2-STAM2 complex
Janus kinase (JAK) is a family of cytoplasmic non-receptor tyrosine kinases that includes four members, namely JAK1, JAK2, JAK3, and TYK2. The JAKs transduce cytokine signaling through the JAK-STAT pathway, which regulates the transcription of several genes involved in inflammatory, immune, and cancer conditions (PMID: 35631587). STAM (signal transducing adapter molecule) has a unique structure containing an Src homology 3 (SH3) domain and a tyrosine cluster region including an immunoreceptor tyrosine-based activation motif (ITAM). STAMs are associated with Janus kinases. STAM2 like STAM1 is associated with Jak2 and Jak3, and involved in the signaling for DNA synthesis and c-myc induction mediated by IL-2 and GM-CSF (PMID: 10899310).
Functions: cell surface receptor signaling pathway via JAK-STAT; cytokine-mediated signaling pathway; protein tyrosine kinase binding
